RDH5 (Homo sapiens): relations recorded in HumanCyc
Pathway Commons derived these pairs by rule from the database's reactions. Any PMIDs belong to those reactions, and may not test the pair.

RDH5 controls consumption of 9-cis-retinol [PMID 9115228].
RDH5 controls production of 9-cis-retinal [PMID 9115228].